SIM2 (single-minded homolog 2 (Drosophila))
Signalling relations curated in SPIKE. Organism: Homo sapiens.

- Interacts with: ARNT2 (IP) [PMID 16713569]